auriculasin
organism not stated, Comparative Toxicogenomics Database, MeSH C516713

Auriculasin results in increased susceptibility to protein:
- TNFSF10 (PMID 30817944)

Effects on cell and tissue processes:
- [auriculasin co-treated with TNFSF10 protein] results in increased apoptotic process, in Prostate, Tumor Cells, Cultured (PMID 30817944)
- benzyloxycarbonyl-valyl-alanyl-aspartyl-fluoromethane inhibits the reaction [[auriculasin co-treated with TNFSF10 protein] results in increased apoptotic process], in Prostate, Tumor Cells, Cultured (PMID 30817944)
- N-phenylmaleimide inhibits the reaction [[auriculasin co-treated with TNFSF10 protein] results in increased apoptotic process], in Prostate, Tumor Cells, Cultured (PMID 30817944)
- TNFRSF10B protein affects the reaction [[auriculasin co-treated with TNFSF10 protein] results in increased apoptotic process], in Prostate, Tumor Cells, Cultured (PMID 30817944)
- [auriculasin co-treated with TNFSF10 protein] results in increased cellular response to DNA damage stimulus, in Prostate, Tumor Cells, Cultured (PMID 30817944)
- [auriculasin co-treated with TNFSF10 protein] results in increased release of cytochrome c from mitochondria, in Prostate, Tumor Cells, Cultured (PMID 30817944)
- auriculasin results in increased release of cytochrome c from mitochondria, in Prostate, Tumor Cells, Cultured (PMID 30817944)
